Curated chemical-gene interactions, Comparative Toxicogenomics Database
Organism: Macaca fascicularis

Effects on cell and tissue processes:
- [Testosterone co-treated with the compound] results in increased regulation of organ growth, in Testis (PMID 6723580)
- [Testosterone co-treated with the compound] results in increased spermatogenesis, in Testis (PMID 6723580)

Compound: testosterone enanthate (MeSH C004648)
